UreR regulon
Pseudomonas aeruginosa PAO1, RegPrecise 3

Regulator family: GntR/Others
Regulator locus tag: PA0120
Regulog: UreR - Pseudomonadaceae
Regulator type: Transcription factor
Size: 2 genes in 1 operons
Method: comparative genomics reconstruction; positions are relative to the first gene's start codon

Regulated operons:
Operon dctA-ureR
  Sites: ACTGGTCAGACCGGT at -74 (score 5.7); ACCGGTAATACCACA at -65 (score 4.6)
  dctA (PA0119): C4-dicarboxylate transport protein
  ureR (PA0120): Transcriptional regulator, GntR family
